MNXR168874: reaction in the MetaNetX namespace

Reaction: 2 reduced [adrenodoxin] + 4beta-hydroxycholesterol + O2 = 2 oxidized [adrenodoxin] + (25R)-4beta,26-dihydroxycholesterol + H2O
Not balanced or not checked.

The same reaction in each source database:
- Rhea 46428: 4beta-hydroxycholesterol + 2 reduced [adrenodoxin] + O2 + 2 H(+) = (25R)-4beta,26-dihydroxycholesterol + 2 oxidized [adrenodoxin] + H2O
